lipopolysaccharide A
Homo sapiens, Comparative Toxicogenomics Database, MeSH C082161

Lipopolysaccharide A results in increased expression of protein:
- HMOX1, NFE2L2 (PMID 16806455)

Interactions in context:
- Acetylcysteine inhibits the reaction [nickel chloride promotes the reaction [lipopolysaccharide A results in increased expression of HMOX1 protein]] (PMID 16806455)
- nickel chloride promotes the reaction [lipopolysaccharide A results in increased expression of HMOX1 protein] (PMID 16806455)
- lipopolysaccharide A promotes the reaction [nickel chloride affects the localization of NFE2L2 protein] (PMID 16806455)
- nickel chloride promotes the reaction [lipopolysaccharide A results in increased expression of NFE2L2 protein] (PMID 16806455)
